# BC3039 regulon

Organism: Bacillus cereus ATCC 14579
Source: RegPrecise 3
Regulator type: Transcription factor
Size: 2 genes in 2 operons
Method: comparative genomics reconstruction; positions are relative to the first gene's start codon

Regulated operons:
- BC3039. Sites: AATTGGCTG-(10)-CGTCCAATT at -93 (score 8.9); AATTGGCTG-(10)-CAGCCAATT at -69 (score 8.9). Genes: BC3039: Transcriptional regulator, GntR family domain.
- COG697. Sites: AATTGGCTG-(10)-CAGCCAATT at -84 (score 8.9); AATTGGACG-(10)-CAGCCAATT at -60 (score 8.9). Genes: COG697 (BC3038): Permease of the drug/metabolite transporter (DMT) superfamily.

Biological process: Metabolite transport
Regulator family: GntR/MocR
Regulator locus tag: BC3039
Regulog: BC3039 - Bacillales
